ldb1a (ZFIN:ZDB-GENE-990415-138)
GO-CAM causal activity model. Organism: Danio rerio.

Annotated activities:
- ldb1a has LIM domain binding [direct assay: PMID 16815859]
- ldb1a has protein binding; input ldb1a [physical interaction: PMID 16815859]
Other statements:
- ldb1a (located in nucleus) [direct assay: PMID 16815859]